Organism: Vibrio cholerae serotype O1 (strain ATCC 39541 / Classical Ogawa 395 / O395)

Sub-pathway: D-glyceraldehyde 3-phosphate and acetaldehyde from 2-deoxy-alpha-D-ribose 1-phosphate
Step 1 of 2: Phosphopentomutase, gene deoB (VC0395_A1927), UniProt A5F5U0, EC 5.4.2.7
  2-deoxy-alpha-D-ribose 1-phosphate = 2-deoxy-D-ribose 5-phosphate [RHEA:27658]
  alpha-D-ribose 1-phosphate = D-ribose 5-phosphate [RHEA:18793]
  Cofactors: Mn(2+)
  Location: Cytoplasm
  Evidence for the pathway: by sequence model
Step 2 of 2: Deoxyribose-phosphate aldolase, gene deoC (VC0395_A1929), UniProt A5F5S6, EC 4.1.2.4
  2-deoxy-D-ribose 5-phosphate = D-glyceraldehyde 3-phosphate + acetaldehyde [RHEA:12821]
  Location: Cytoplasm
  Function: Catalyzes a reversible aldol reaction between acetaldehyde and D-glyceraldehyde 3-phosphate to generate 2-deoxy-D-ribose 5-phosphate.
  Evidence for the pathway: by sequence model

Pathway: 2-deoxy-D-ribose 1-phosphate degradation (carbohydrate degradation) in Vibrio cholerae serotype O1 (strain ATCC 39541 / Classical Ogawa 395 / O395).
